Pathway figure: Viral Infection Modulates Mitochondrial Function
Paper: Viral Infection Modulates Mitochondrial Function. Xiaowen Li, et al. Int J Mol Sci. 2021 Apr;22(8):4260. PMC8073244, F3
Text mining of the figure suggests these Homo sapiens genes: MIR372, MAVS, IRF3, IRF7

Caption: Viral infection regulates mitochondria-induced innate immunity. After the virus invades the cell, RLRs recognize the viral RNA and interact with the mitochondrial antiviral signal (MAVS) to activate the antiviral signal pathway. Different viruses evade host innate immunity by blocking the RLR signaling pathway.
